The Sanpodo (Spdo) Family (TC 9.B.421)

Transporter Classification Database family. Class 9: Incompletely Characterized Transport Systems; subclass 9.B: Putative transport proteins. 4 transport systems.

9.B.421.1.1  Sanpodo, Spdo, of 565 aas and 4 C-terminal TMSs. See family description for details of its function.
  Example: Spdo of Drosophila melanogaster (Fruit fly)
  Protein: spdo (Q8IMI5) - FI04474p - Drosophila melanogaster (Fruit fly) - 4 TMS

9.B.421.1.2  Uncharacterized protein of 731 aas and 4 C-terminal TMSs.
  Example: UP of Pediculus humanus subsp. corporis (Body louse)
  Protein: E0VBN3 - Uncharacterized protein - Pediculus humanus subsp. corporis (Body louse) - 4 TMS

9.B.421.1.3  Uncharacterized protein of 632 aas and 4 C-terminal TMSs.
  Example: UP of Aphidius gifuensis
  Protein: KAF7992226.1 - hypothetical protein HCN44_001551 - Aphidius gifuensis - 3 TMS

9.B.421.1.4  Uncharacterized protein of 523 aas and 3 (or 4) C-terminal TMSs
  Example: UP of Timema douglasi
  Protein: CAD7200037.1 - unnamed protein product - Timema douglasi - 3 TMS